Carbon fixation in photosynthetic organisms in Rothia mucilaginosa ATCC 25296
Subsystem of iRM23NL: Genome-scale metabolic model of Rothia mucilaginosa DSM20746 (BioModels MODEL2310240001), a genome-scale metabolic model of Rothia mucilaginosa ATCC 25296. It holds 8 reactions and 10 genes.

1. L-alanine transaminase, EC 2.6.1.2
   2-Oxoglutarate + L-Alanine <=> L-Glutamate + Pyruvate  (cytosol)
   Genes: ROTMU0001_RS04980 or dapC [ROTMU0001_RS05175]

2. Aspartate transaminase, EC 2.6.1.1
   2-Oxoglutarate + L-Aspartate <=> L-Glutamate + Oxaloacetate  (cytosol)
   Genes: ROTMU0001_RS04385

3. Malate dehydrogenase, EC 1.1.1.299, 1.1.1.37
   L-Malate + NAD+ <=> H+ + NADH + Oxaloacetate  (cytosol)
   Genes: ROTMU0001_RS07830 or cas3g [ROTMU0001_RS00590]

4. Phosphoglycerate kinase, EC 2.7.2.3
   3-Phospho-D-glycerate + ATP <=> 3-Phospho-D-glyceroyl phosphate + ADP  (cytosol)
   Genes: ROTMU0001_RS08045

5. Glyceraldehyde-3-phosphate dehydrogenase, EC 1.2.1.12, 1.2.1.59
   Glyceraldehyde 3-phosphate + NAD+ + Phosphate <=> 3-Phospho-D-glyceroyl phosphate + H+ + NADH  (cytosol)
   Genes: gap [ROTMU0001_RS08050] or ROTMU0001_RS02480

6. Ribulose 5-phosphate 3-epimerase, EC 5.1.3.1
   D-Ribulose 5-phosphate <=> D-Xylulose 5-phosphate  (cytosol)
   Genes: rpe [ROTMU0001_RS00100]

7. Fructose-bisphosphate aldolase, EC 4.1.2.13
   D-Fructose 1,6-bisphosphate <=> Dihydroxyacetone phosphate + Glyceraldehyde 3-phosphate  (cytosol)
   Genes: fbaA [ROTMU0001_RS02390]

8. Triose-phosphate isomerase, EC 5.3.1.1
   Dihydroxyacetone phosphate <=> Glyceraldehyde 3-phosphate  (cytosol)
   Genes: ROTMU0001_RS08045

Genes: ROTMU0001_RS04980, dapC, ROTMU0001_RS04385, gap, ROTMU0001_RS02480, ROTMU0001_RS07830, cas3g, ROTMU0001_RS08045, rpe, fbaA